ANXA2: pathway-derived functional interactions
Reactome functional interaction network. Organism: Homo sapiens.

- ANXA2 acts on [activation] ABL1, PLAT, PLG, PTK2.
- ANXA2 acts on [catalysis] YAP1.
- ANXA2 is acted on by [catalysis] PTPN1.
- ANXA2 is acted on by [expression control] EP300, FOS, GATA2, HLF, JUN, JUND, NR3C1, SMARCA4, SMARCB1.
- ANXA2 is functionally linked, without direction, to [same complex, shared input] ANXA1, ANXA6, CAV3, DYSF, ITGA5, ITGB1, PDE4D, PPP2CA, PPP2R2A, TRIM72.
- ANXA2 is functionally linked, without direction, to [same complex] S100A10.
- ANXA2 is functionally linked, without direction, to [same reaction] ITGAV, ITGB3.